A glycan

Properties
* Mass: 2060.9 (Asn)
* Composition: (Gal)2 (GlcNAc)4 (LFuc)1 (Man)3 (Neu5Ac)1 (Asn)1

Name of this glycan: (Gal)2 (GlcNAc)4 (LFuc)1 (Man)3 (Neu5Ac)1 (Asn)1
KEGG glycan G10706
